MNXR127869: dihydrotestosterone:NADP+ 17-oxidoreductase

Reaction: H(+) (MNXM1) + 5alpha-androstan-3,17-dione (MNXM730559) + NADPH (MNXM738702) = NADP(+) (MNXM5) + 17beta-hydroxy-5alpha-androstan-3-one (MNXM730284)
Mass and charge balanced.
Compounds:
- H(+) (MNXM1; mnx:PROTON), H, charge 1, SMILES [H+]
- 5alpha-androstan-3,17-dione (MNXM730559; chebi:15994), C19H28O2, charge 0, SMILES C[C@]12CCC(=O)C[C@@H]1CC[C@@H]1[C@@H]2CC[C@]2(C)C(=O)CC[C@@H]12
- NADPH (MNXM738702; chebi:57783), C21H26N7O17P3, charge -4, SMILES NC(=O)C1=CN([C@@H]2O[C@H](COP(=O)([O-])OP(=O)([O-])OC[C@H]3O[C@@H](N4C=NC5=C4N=CN=C5N)[C@H](OP(=O)([O-])[O-])[C@@H]3O)[C@@H](O)[C@H]2O)C=CC1
- NADP(+) (MNXM5; chebi:58349), C21H25N7O17P3, charge -3, SMILES NC(=O)C1=CC=C[N+]([C@@H]2O[C@H](COP(=O)([O-])OP(=O)([O-])OC[C@H]3O[C@@H](N4C=NC5=C4N=CN=C5N)[C@H](OP(=O)([O-])[O-])[C@@H]3O)[C@@H](O)[C@H]2O)=C1
- 17beta-hydroxy-5alpha-androstan-3-one (MNXM730284; chebi:16330), C19H30O2, charge 0, SMILES C[C@]12CCC(=O)C[C@@H]1CC[C@@H]1[C@@H]2CC[C@]2(C)[C@@H](O)CC[C@@H]12
EC numbers: 1.1.1; 1.1.1.2 (alcohol dehydrogenase (NADP(+))); 1.1.1.213 (3alpha-hydroxysteroid dehydrogenase (Re-specific)); 1.1.1.239 (3alpha-(17beta)-hydroxysteroid dehydrogenase (NAD(+))); 1.1.1.51 (3(or 17)beta-hydroxysteroid dehydrogenase); 1.1.1.62 (17beta-estradiol 17-dehydrogenase); 1.1.1.64 (testosterone 17beta-dehydrogenase (NADP(+))); 1.3.1.20 (trans-1,2-dihydrobenzene-1,2-diol dehydrogenase)

The same reaction in each source database:
- KEGG R13220 (dihydrotestosterone:NADP+ 17-oxidoreductase): 5alpha-Androstane-3,17-dione + NADPH + H+ <=> Dihydrotestosterone + NADP+
- Rhea 42120: 17beta-hydroxy-5alpha-androstan-3-one + NADP(+) = 5alpha-androstan-3,17-dione + NADPH + H(+)
- SABIO-RK 11795: NADP+ + 5alpha-Androstane-17beta-ol-3-one = H+ + NADPH + 5alpha-Androstane-3,17-dione
